Glycerol degradation via glycerol kinase pathway in Streptococcus pneumoniae (strain CGSP14)

Class: Polyol metabolism

Sub-pathway: sn-glycerol 3-phosphate from glycerol
Step 1 of 1: Glycerol kinase, gene glpK (SPCG_2154), UniProt B2INK5, EC 2.7.1.30
  glycerol + ATP = sn-glycerol 3-phosphate + ADP + H(+) [RHEA:21644]
  Regulation: Activated by phosphorylation and inhibited by fructose 1,6-bisphosphate (FBP).
  Function: Key enzyme in the regulation of glycerol uptake and metabolism. Catalyzes the phosphorylation of glycerol to yield sn-glycerol 3-phosphate.
  Evidence for the pathway: by sequence model
